DKFZP761C0417: pathway-derived functional interactions
Reactome functional interaction network. Organism: Homo sapiens.

- DKFZP761C0417 acts on [activation] GTF2A1, GTF2B, GTF3A, NR3C1, POLR2.
- DKFZP761C0417 is functionally linked, without direction, to [same complex, shared input] CARM1, CREBBP, KAT2B, NCOA2, NCOA3, RXRA.
- DKFZP761C0417 is functionally linked, without direction, to [same complex] HDAC3.